Geraniol (cpd01062) in ModelSEED biochemistry

formula C10H18O, charge 0, mass 154.0; SMILES CC(C)=CCC/C(C)=C/CO; InChIKey GLZPCOQZEFWAFX-JXMROGBWSA-N

Synonyms: (2E)-3,7-dimethyl-2,6-octadien-1-ol; (2E)-3,7-dimethylocta-2,6-dien-1-ol; (2E)-geraniol; (E)-geraniol; (E)-3,7-dimethyl-2,6-octadien-1-ol; (E)-nerol; 2-trans-3,7-Dimethyl-2,6-octadien-1-ol; 3,7-dimethyl-trans-2,6-octadien-1-ol

KEGG C01500; MetaCyc GERANIOL; ChEBI 17447

Formed in:
- H2O + Geranyldiphosphate => PPi + Geraniol (rxn12058, EC 3.1.7.11, 3.1.7.3)
- beta-Skytanthine => Geraniol (rxn12144)
- Actinidine => Geraniol (rxn12145)
- H2O + Geranyl acetate => Acetate + H+ + Geraniol (rxn25434)
- H2O + (E)-geranyl phosphate => PPi + Geraniol (rxn31774, EC 4.2.3.-)
- Geraniol [inside] <=> Geraniol [outside] (rxn32973)
- H2O + (E)-geranyl phosphate => Phosphate + Geraniol (rxn43556)
- Linalools <=> Geraniol (rxn44861, EC 5.4.4.8)
- H2O + geranyl 6-O-beta-D-xylopyranosyl-beta-D-glucopyranoside <=> Geraniol + beta-Primeverose (rxn47740)
- Linalool <=> Geraniol (rxn53744)
Consumed in:
- NADP + Geraniol <=> NADPH + H+ + Geranial (rxn02557, EC 1.1.1.183)
- Geraniol => Geranyldiphosphate (rxn11906)
- Geraniol => Iridodial (rxn12142)
- O2 + Geraniol + Reduced flavoprotein <=> H2O + Oxidized flavoprotein + 8-Hydroxygeraniol (rxn14390, EC 1.14.13.152)
- Geraniol <=> (+)-Linalool (rxn16554, EC 5.4.4.4)
- NAD + Geraniol <=> NADH + H+ + Geranial (rxn19092, EC 1.1.1.347)
- ATP + Geraniol <=> ADP + H+ + (E)-geranyl phosphate (rxn22767, EC 2.7.1.-)
- NADPH + O2 + H+ + Geraniol => H2O + NADP + 8-Hydroxygeraniol (rxn24680, EC 1.14.13.152)
- Acetyl-CoA + Geraniol <=> CoA + Geranyl acetate (rxn25433)
- NADP + Geraniol => NADPH + H+ + 4-isopropylcyclohexenecarbaldehyde (rxn35914, EC 1.1.1.71)
- NAD + Geraniol => NADH + H+ + 4-isopropylcyclohexenecarbaldehyde (rxn35915, EC 1.1.1.71)
- NADP + H+ + Geraniol <=> NADPH + (R)-(+)-Citronellal (rxn35979, EC 1.1.1.71)
- NAD + H+ + Geraniol <=> NADH + (R)-(+)-Citronellal (rxn35980, EC 1.1.1.71)
- NADP + H+ + Geraniol <=> NADPH + (S)-(-)-Citronellal (rxn36194, EC 1.1.1.71)
- NAD + H+ + Geraniol <=> NADH + (S)-(-)-Citronellal (rxn36195, EC 1.1.1.71)
- NADP + 3 H+ + Geraniol <=> NADPH + Decanal (rxn36210, EC 1.1.1.71)
- NAD + 3 H+ + Geraniol <=> NADH + Decanal (rxn36211, EC 1.1.1.71)
- NADPH + O2 + H+ + Geraniol => H2O + NADP + (2Z,6E)-2,6-dimethylocta-2,6-diene-1,8-diol (rxn40624)
- O2 + Geraniol + Reduced flavin <=> H2O + H+ + Flavin + 8-Hydroxygeraniol (rxn41041, EC 1.14.14.83)
- UDP-glucose + Geraniol <=> UDP + H+ + geranyl beta-D-glucopyranoside (rxn44256)
- O2 + Geraniol + reduced [NADPH--hemoprotein reductase] <=> H2O + H+ + 8-Hydroxygeraniol + oxidized [NADPH--hemoprotein reductase] (rxn50079)
- Benzoyl-CoA + Geraniol <=> CoA + (2E)-geranyl benzoate (rxn55752)
- NADPH + H+ + Geraniol => NADP + Citronellols (rxn60076)